Pathway figure: Schematic depicting the pathogenesis of lupus nephritis (LN) and its effects on the kidney and liver
Paper: Harnessing T-cell therapy for lupus nephritis: Opportunities and challenges. Megan Tennant, et al. Cell Transplant. 2025;34(NA). PMC12579727, F1
Text mining of the figure suggests these Homo sapiens genes: CD19, C5, C5AR1, C3, ERVK-2, TNFRSF17, CD40, CD40LG, TRA, TRB, TRD, TRG, HLA-C, MS4A1, KRT20, IL1A, IL1B, IFNK, IFNW1, IFNA1, IFNA2, IFNA4, IFNA5, IFNA6, IFNA7, IFNA8, IFNA10, IFNA13, IFNA14, IFNA16, IFNA17, IFNA21, IFNB1

Caption: A schematic depicting the pathogenesis of lupus nephritis (LN) and its effects on the kidney and liver. In systemic lupus erythematosus (SLE), loss of B-cell tolerance leads to autoantibody production against nuclear components, such as double-stranded DNA (dsDNA). Autoreactive B cells differentiate into long-lived plasma cells, sustaining chronic autoantibody production. CD4+ T helper cells, particularly Th1 and Th17 subsets, enhance B-cell activation and inflammatory cytokine production, recruiting immune cells, such as neutrophils and macrophages, to the kidneys. Autoantibody production leads to immune complex formation and deposition in the kidneys, triggering inflammation and activating the alternative complement pathway. Chronic inflammation results in hyperplasia of endothelial, mesangial, and podocyte cells, along with excessive extracellular matrix deposition, leading to kidney damage and, in some cases, progressive fibrosis. In addition, systemic inflammation and immune complex deposition can contribute to renal dysfunction, further exacerbating disease pathology
